Relations of Homo sapiens PDPK1 in PhosphoSitePlus, through Pathway Commons

PDPK1 changes the state of AKT1 [PMID 7637810, 8524413, 8617294, 8978681, 9065430, 9094314 and 1405 more]; AKT2 [PMID 7637810, 8524413, 8978681, 9065430, 9094314, 9109420 and 33 more]; AKT3 [PMID 7637810, 9512493, 9736715, 10208883, 11406365, 12167717 and 22 more]; PKN1 [PMID 10467162, 10753910, 10792047, 12783890, 19276368, 19723632 and 4 more]; PKN2 [PMID 10753910, 12783890, 15231868, 15302935, 19723632, 20736484 and 4 more]; PRKCZ [PMID 8903320, 8999972, 9348199, 9768361, 9888881, 9889098 and 37 more]; RPS6KA1 [PMID 10480933, 15647351, 17192257, 17494752, 18669648, 19276368 and 25 more]; RPS6KB1 [PMID 7489717, 7545671, 8653792, 9218810, 9271440, 9427642 and 302 more].
PDPK1 controls phosphorylation of AKT1 [PMID 7637810, 8524413, 8617294, 8978681, 9065430, 9094314 and 1399 more]; AKT2 [PMID 8524413, 8978681, 9065430, 9094314, 9109420, 9228007 and 27 more]; AKT3 [PMID 9512493, 10208883, 11406365, 12169433, 15456405, 15734146 and 16 more]; EPAS1 [PMID 17024177]; ITGB3 [PMID 10896934, 17052767, 18578522, 25850435]; MAP2K1 [PMID 7731726, 8131746, 8621729, 10206983, 11042690, 11279135 and 88 more]; MAP2K2 [PMID 10206983, 12609978, 12775708, 15175348, 15466476, 15558056 and 49 more]; MAP3K5 [PMID 10411906, 14688258, 15094778, 15755722, 16648474, 17671211 and 9 more]; PAK1 [PMID 10551809, 10995762, 11134074, 15333633, 15713627, 15893667 and 22 more]; PDHA1 [PMID 7782287, 11092882, 11485553, 11486000, 16436377, 17065338 and 110 more]; PGK1 [PMID 18187866, 30029001, 36455998]; PIP5K1C [PMID 27775029, 30555634]; PKN1 [PMID 10467162, 10753910, 10792047, 19276368, 20736484, 21983960 and 2 more]; PKN2 [PMID 10753910, 15231868, 15302935, 19723632, 20736484, 21983960 and 3 more]; PRKACA [PMID 8706898, 12124936, 15481030, 16026785, 17494752, 18452278 and 31 more]; PRKCB [PMID 8903320, 9888881, 9889098, 10327068, 11805327, 12840507 and 29 more]; PRKCD [PMID 8903320, 9888881, 9889098, 10327068, 11335711, 11805327 and 38 more]; PRKCE [PMID 10945988, 11085936, 11964154, 21806543, 24275569]; PRKCZ [PMID 8903320, 9888881, 9889098, 10075713, 10327068, 11805327 and 33 more]; RPS6KA1 [PMID 10480933, 15647351, 17192257, 17494752, 18669648, 19276368 and 25 more]; RPS6KB1 [PMID 7489717, 7545671, 9218810, 9271440, 9427642, 9445476 and 297 more]; SGK1 [PMID 9764820, 10191262, 10357815, 11096081, 11500365, 11956329 and 9 more]; SGK2 [PMID 10548550, 22322096]; SGK3 [PMID 10548550, 16790420, 22322096, 26411369, 27481935, 31821448 and 3 more].
PDPK1 has its phosphorylation controlled by CDK1 [PMID 22544756, 27636107]; IGF1R [PMID 11054117, 11481331, 12738763, 15713897, 16314505, 18024423 and 2 more]; MAP3K5 [PMID 19920149, 22544756]; PRKCQ [PMID 10455013, 12177059, 14623982, 15175348, 15302935, 15574783 and 97 more]; RET [PMID 11481331, 12738763, 16314505, 18024423]; SRC [PMID 11054117, 11481331, 12738763, 15713897, 16314505, 18024423 and 2 more].
PDPK1 has its state changed by PRKCQ [PMID 10455013, 12177059, 14623982, 15175348, 15302935, 15574783 and 100 more]; SRC [PMID 1374684, 1381348, 1652056, 2466336, 2833705, 7543144 and 154 more].